A compound

[Properties]
* Formula: C15H18O3
* Exact mass: 246.1256
* Mol weight: 246.30

[Classification]
* Phytochemical compounds > Terpenoids > Sesquiterpenoids (C15) > Guaianolide

The compound described above: Achillin
KEGG compound C09287

[Cross-references]
* CAS: 5956-04-7
* PubChem: 11478
* ChEBI: 2425
* KNApSAcK: C00003205
* NIKKAJI: J15.250A
